NAD(+) biosynthesis in Nitrosopumilus maritimus (strain SCM1)

Class: Cofactor biosynthesis

Sub-pathway: iminoaspartate from L-aspartate (dehydrogenase route)
Step 1 of 1: L-aspartate dehydrogenase, gene nadX (Nmar_1240), UniProt A9A1F7, EC 1.4.1.21
  L-aspartate + NADP(+) + H2O = oxaloacetate + NH4(+) + NADPH + H(+) [RHEA:11784]
  L-aspartate + NAD(+) + H2O = oxaloacetate + NH4(+) + NADH + H(+) [RHEA:11788]
  Function: Specifically catalyzes the NAD or NADP-dependent dehydrogenation of L-aspartate to iminoaspartate.
  Evidence for the pathway: by sequence model
